# NMDA receptor complex, GluN1-GluN2A-GluN2B
Organism: Mus musculus
Complex Portal accession: CPX-296
Also called: Glutamate NMDA receptor; GRIN1/GRIN2A/GRIN2B; NMDA receptor complex, GluN1/2A/2B; N-methyl-D-aspartate receptor complex, GluN1-GluN2A-GluN2B
Assembly: Heterotetramer

Voltage-gated ion channel of the ionotrophic glutamate receptor (iGluR) family that is characterised by high calcium permeability and very slow deactivation. Activated by simultaneous binding of glycine to GluN1 and L-glutamate to GluN2. Blocked by physiological concentrations of extracellular magnesium which is released by membrane depolarization. Predominantly post-synaptic receptor that mediates mostly the late/slow phase of the majority of the fast excitatory neurotransmission in the mammalian brain where it plays a key role in synaptic plasticity, synaptogenesis, excitotoxicity, memory acquisition and learning. Combinations of different receptor isoforms and their splice variants result in formation of ion channels with distinct spatiotemporal expression patterns and pharmacological and electrophysiological properties. Replacement of one or more subunits with GluN3A (Q8TCU5) or GluN3B (O60391) subunits results in relatively Ca2+-impermeable cation channels that are resistant to Mg2+.

Properties: Obligate heterotetramer formed around a central pore, with distinct domains that are arranged in parallel for all subunits. Topology of the N1/N2 units probably of 1-2-1-2 arrangement but some experiments suggest 1-1-2-2 arrangement. The GluN1 subunits occupy a proximal position, closer to the central axis of the channel pore than that of GluN2/N3 subunits. GluN1 and GluN3 bind allosteric activators glycine or D-serine and GluN2 binds allosteric activators L-glutamate or NMDA at the extracellular ligand-binding domain formed by the N1-N2/N3 heterodimers. NMDA mimicks the action of glutamate, specifically binds to GluN2 subunits and regulates the NMDA-type iGlu receptors only. Polyamines act as allosteric modulators by binding to the extracellular n-terminal domain (NTD). Zn2+ acts as an allosteric inhibitor by binding to the bilobed cleft of the NTD. H+ also acts as an allosteric inhibitor but its binding site remains uncertain. Mg2+ binds the "GluN2 S/L site" of the transmembrane domain.

Gene Ontology: N-methyl-D-aspartate selective glutamate receptor activity (GO:0004972); postsynaptic membrane (GO:0045211); extracellular-glutamate-gated ion channel activity (GO:0005234); voltage-gated cation channel activity (GO:0022843); glycine binding (GO:0016594); glutamate binding (GO:0016595); calcium ion binding (GO:0005509); ionotropic glutamate receptor signaling pathway (GO:0035235); regulation of neuronal synaptic plasticity (GO:0048168); positive regulation of synaptic transmission, glutamatergic (GO:0051968); cation transmembrane transport (GO:0098655); regulation of cation transmembrane transport (GO:1904062); positive regulation of excitatory postsynaptic membrane potential (GO:2000463); N-methyl-D-aspartate selective glutamate receptor complex (GO:0017146); zinc ion binding (GO:0008270); proton binding (GO:1901691); magnesium ion binding (GO:0000287); plasma membrane (GO:0005886)

Components:
- Grin2a (Glutamate receptor ionotropic, NMDA 2A, UniProt P35436)
- Grin1 (Glutamate receptor ionotropic, NMDA 1, UniProt P35438)
- Grin2b (Glutamate receptor ionotropic, NMDA 2B, UniProt Q01097)

Ligands: glycine (CHEBI:15428); L-glutamic acid (L-glutamate, CHEBI:16015); N-methyl-D-aspartic acid (NMDA, CHEBI:31882); D-serine (CHEBI:16523); calcium ion (Ca2+, CHEBI:29108)
Antagonists: magnesium ion (Mg2+, CHEBI:18420); zinc ion (Zn2+, CHEBI:29105); proton (H+, CHEBI:24636)
Evidence: biological system reconstruction evidence based on homology evidence used in manual assertion (ECO:0005610)
References: PMID 22246434, PMID 18184566, PMID 25556790, PMID 19793963, PMID 26282925, PMID 24386575